A biochemical reaction

## Equation
L-Carnitinyl-CoA <=> (E)-4-(Trimethylammonio)but-2-enoyl-CoA + H2O

## Compounds
H2O (C00001, H2O)
(E)-4-(Trimethylammonio)but-2-enoyl-CoA (C20748, C28H48N8O17P3S)
L-Carnitinyl-CoA (C20750, C28H50N8O18P3S)

## Substrate-product pairs
(E)-4-(Trimethylammonio)but-2-enoyl-CoA / L-Carnitinyl-CoA (RC01095)

Name of this reaction: L-carnitinyl-CoA hydro-lyase [(E)-4-(trimethylammonio)but-2-enoyl-CoA-forming]
KEGG reaction R10675

## Enzymes
crotonobetainyl-CoA hydratase (EC 4.2.1.149)

## Orthologs
crotonobetainyl-CoA hydratase (caiD, K08299): E. coli caiD

## Cross-references
RHEA: 28341
